CCL18: pathway-derived functional interactions
Reactome functional interaction network. Organism: Homo sapiens.

CCL18 acts on [activation] GRK6.
CCL18 is functionally linked, without direction, to [same complex, shared input] C5AR1, CCR1, CCR10, CCR4, CCR6, CCR7, CCR8, CXCR2, CXCR4, CXCR6, GNA15, GNB3, GNG10, GNG12, GNG2, GNG3, GNG4, GNG5, GNG7, GNG8.